Reaction: aldosterone [side 1] = aldosterone [side 2]
Mass and charge balanced. Transport between compartments.
Compounds:
- aldosterone (MNXM728835; chebi:27584), C21H28O5, charge 0, SMILES C[C@]12CCC(=O)C=C1CC[C@@H]1[C@@H]2[C@@H](O)C[C@]2(C=O)[C@@H](C(=O)CO)CC[C@@H]12

The same reaction in each source database:
- BiGG: Aldstrn c [extracellular] = Aldstrn c [cytosol]
- BiGG: Aldstrn c [mitochondrion] = Aldstrn c [cytosol]
- BiGG: Aldstrn c [model boundary] = Aldstrn c [extracellular]
- VMH: aldosterone [cytosol] => aldosterone [extracellular]
- VMH: aldosterone [cytosol] => aldosterone [mitochondrion]

Names: Aldosterone transport; Aldosterone intracellular transport; Aldosterone exchange

Source identifiers: BiGG ALDSTRNte, BiGG ALDSTRNtm, BiGG EX_aldstrn_e, VMH ALDSTRNte, VMH ALDSTRNtm
MetaNetX MNXR95763
